One subsystem of iJR904, a genome-scale metabolic model of Escherichia coli str. K-12 substr. MG1655: 7 reactions and 8 genes.

- Isocitrate => Glyoxylate + Succinate in the cytosol. Isocitrate lyase (EC 4.1.3.1), encoded by aceA.
- Acetyl-CoA + Glyoxylate + H2O => CoA + H+ + L-Malate in the cytosol. Malate synthase (EC 2.3.3.9), encoded by aceB or glcB.
- L-Malate + NAD+ => CO2 + NADH + Pyruvate in the cytosol. Malic enzyme (NAD) (EC 1.1.1.38, 1.1.1.39), encoded by maeA.
- L-Malate + NADP+ => CO2 + NADPH + Pyruvate in the cytosol. Malic enzyme (NADP) (EC 1.1.1.40), encoded by maeB.
- H2O + Diphosphate => H+ + 2 Phosphate in the cytosol. Inorganic diphosphatase (EC 3.6.1.1), encoded by ppa.
- CO2 + H2O + Phosphoenolpyruvate => H+ + Oxaloacetate + Phosphate in the cytosol. Phosphoenolpyruvate carboxylase (EC 4.1.1.31), encoded by ppc.
- ATP + Oxaloacetate => ADP + CO2 + Phosphoenolpyruvate in the cytosol. Phosphoenolpyruvate carboxykinase (EC 4.1.1.49), encoded by pck.

Subsystem: Anaplerotic reactions